Kinetic measurements of one enzymatic reaction
Arabidopsis thaliana: sterol 3beta-glucosyltransferase (EC 2.4.1.173).
  forward direction; rate law Michaelis-Menten; recombinant; pH 8, 37 °C; Km(Pregnenolone) 8e-06 M, Vmax 2e-11 mol s^-1 g^-1
Withania somnifera: sterol 3beta-glucosyltransferase (EC 2.4.1.173).
  forward direction; rate law Michaelis-Menten; recombinant; pH 8, 37 °C; Km(Pregnenolone) 6e-06 M, Vmax 1.333e-11 mol s^-1 g^-1
Also curated for: Arabidopsis thaliana EC 2.4.1.173 sterol 3beta-glucosyltransferase (PMID 17324374); Withania somnifera EC 2.4.1.173 sterol 3beta-glucosyltransferase (PMID 17324374).

Reaction: UDPglucose + Pregnenolone <-> UDP + Pregnenolone 3beta-D-glucoside (SABIO-RK)
MetaNetX Reaction: MNXR144311